The mechanism of Ire1‐Xbp1s‐mediated epidermal cell proliferation and age‐dependent decline
ER Stress Ire1‐Xbp1s Pathway Maintains Youthful Epidermal Basal Layer Through the Regulation of Cell Proliferation. Daniel Semmy, et al. Aging Cell. 2025 Dec;24(12). PMC12686570, F6

Schematic of the mechanism of Ire1‐Xbp1s‐mediated epidermal cell proliferation and age‐dependent decline. In young epidermal basal layer, the Ire1‐Xbp1s endoplasmic reticulum (ER) stress‐response pathway maintains cell proliferation by activating the cell cycle regulator Vcp, whereas the age‐dependent decline in glucose metabolism reduces Ire1‐Xbp1s activity, consequently downregulating cell proliferation. On the other hand, in supra‐basal layer, the Ire1‐Xbp1s pathway is activated with age
